LPS lipid A biosynthesis in Nitratidesulfovibrio vulgaris (strain DP4) (Desulfovibrio vulgaris)

Class: Bacterial outer membrane biogenesis

Member: Bifunctional protein GlmU, gene glmU (Dvul_0588), UniProt A1VAZ5, EC 2.7.7.23, 2.3.1.157
  alpha-D-glucosamine 1-phosphate + acetyl-CoA = N-acetyl-alpha-D-glucosamine 1-phosphate + CoA + H(+) [RHEA:13725]
  N-acetyl-alpha-D-glucosamine 1-phosphate + UTP + H(+) = UDP-N-acetyl-alpha-D-glucosamine + diphosphate [RHEA:13509]
  Cofactors: Mg(2+)
  Location: Cytoplasm
  Evidence for the pathway: by sequence model
